A biosynthetic gene cluster
Organism: Moorea bouillonii PNG (NCBI taxon 568701)
Biosynthetic class: PKS, Type I
Locus: KF550301.1, positions 1-9161
Annotation: completeness complete, quality questionable.

Genes, in cluster order
- AHH34187.1 (817 aa, + strand): fatty acyl ACP ligase. role: activation / processing; domain order AMP-binding - ACP
- AHH34186.1 (2231 aa, + strand): polyketide synthase. role: activation / processing; domain order PKS_KS(Trans-AT-KS) - PKS_AT - PKS_KR - PKS_PP

Assembly line
Module 1 on AHH34186.1 (PKS modular): ketosynthase - acyltransferase - ketoreductase - Sulfotransferase - thioesterase - ACP

References: PMID 24475038

This cluster makes 1-heptadecene (MIBiG BGC0001161).

Compounds
- 1-heptadecene: C17H34, 238.2661 Da; SMILES CCCCCCCCCCCCCCCC=C; bioactivity: cold stress; database ids pubchem:23217